Kinetic measurements of one enzymatic reaction
Escherichia coli: phosphoserine transaminase (EC 2.6.1.52), serC (P23721). Source: 4-O-phosphoryl-L-threonine, a substrate of the pdxC(serC) gene product involved in vitamin B6 biosynthesis (PMID 8706854).
  - forward direction; cofactor Pyridoxal phosphate; recombinant; concentration(2-Oxoglutarate) 0.000125 M, Vmax 1e-06 mol s^-1 g^-1, kcat 0.08 s^-1, Km(O-Phospho-4-hydroxy-L-threonine) 0.00011 M
  - forward direction; cofactor Pyridoxal phosphate; recombinant; Vmax 3.8e-06 mol s^-1 g^-1, kcat 0.15 s^-1, concentration(2-Oxoglutarate) 0.000125 M, Km(O-Phospho-4-hydroxy-L-threonine) 0.00011 M

Reaction: 2-Oxoglutarate + O-Phospho-4-hydroxy-L-threonine <-> L-Glutamate + 2-Oxo-3-hydroxy-4-phosphobutanoate (SABIO-RK)